Possible Homo sapiens genes, matched automatically to the figure's text: EGF, PRD, SHE

Caption: Reconstructing the interactions among different modules of the MAPK pathway. Panel (a) shows a simplified representation of the EGF pathway which activates the RAF/MEK/ERK MAPK cascade when stimulated by EGF. The conceptual modules of this pathway is highlighted in Gray. The communicating intermediates of each module are shown in yellow boxes. Panel (b) shows the true interactions among different modules of the MAPK pathway. In this figure, the arrowheads represent activation and the blunt arrowheads represent inhibition. Panel (c) shows the AUROC and AUPR values calculated from the networks which were inferred by BVSA, MRA and SBRA respectively. The error bars depict the standard deviations of the corresponding AUROCs.
Paper: Integrating Bayesian variable selection with Modular Response Analysis to infer biochemical network topology. Tapesh Santra, et al. BMC Syst Biol. 2013;7:57-57. PMC3726398, F2
Pathway figure: Reconstructing the interactions among different modules of the MAPK pathway
